sarcosine oxidase
KEGG ortholog K00301
EC: 1.5.3.1

Reactions catalysed
- Sarcosine + H2O + Oxygen <=> Glycine + Formaldehyde + Hydrogen peroxide (R00610)

Pathways
- Glycine, serine and threonine metabolism (map00260)
- Metabolic pathways (map01100)

Modules
- Betaine degradation, bacteria, betaine => pyruvate (M00975)

Functional classification
- Enzymes > 1. Oxidoreductases > 1.5  Acting on the CH-NH group of donors > 1.5.3  With oxygen as acceptor > 1.5.3.1  sarcosine oxidase (formaldehyde-forming)

Cross-references
- COG: COG0665
- GO: 0008115

References
- Wagner MA et al. Structure of the flavocoenzyme of two homologous amine oxidases: monomeric sarcosine oxidase and N-methyltryptophan oxidase. Biochemistry 38:5588-95 (1999) doi:10.1021/bi982955o
- Wagner MA et al. Monomeric sarcosine oxidase: 1. Flavin reactivity and active site binding determinants. Biochemistry 39:8813-24 (2000) doi:10.1021/bi000349z
